Vitamin A
Homo sapiens, Comparative Toxicogenomics Database, MeSH D014801

Vitamin A results in increased expression of mRNA:
- COL1A1, COL4A2, FOXA1, GATA6, IVL, KRT18, KRT19, KRT7, KRT8, MEIS1, MEIS2, MEOX1, MUC5AC, OLR1, PLAAT4, RARA, RARRES1, TGM2 (PMID 17034753)
- CD14, TLR2, TLR4 (PMID 17033190)
- GABRB3, TGFB3, TGFBR2 (PMID 17225872)
- ACE2, TMPRSS2 (PMID 32808185)
- BTG2, TOB1 (PMID 17234770)
- CRABP2, RBP1 (PMID 16793012)
- CYP26A1 (PMID 16194896)
- HBEGF (PMID 19648781)
- IL2 (PMID 15506942)
- RARB (PMID 15754000)

Vitamin A results in increased expression of protein:
- ITGA3, ITGB1 (PMID 17241391)
- RXRA, RXRG (PMID 17219422)
- EPO (PMID 16960172)
- SLC1A2 (PMID 17138558)

Vitamin A results in decreased expression of mRNA:
- CCND1, MYC (PMID 17219422)
- FAS, RARB (PMID 17034753)
- TGFBR1 (PMID 17225872)

Vitamin A binds to protein:
- APOD, PTGDS, RBP4 (PMID 16461020)
- ALB (PMID 17184834)

Vitamin A results in decreased expression of protein:
- CCL2 (PMID 16988133)
- CTNNB1 (PMID 17219422)
- TFRC (PMID 16960172)

Vitamin A results in decreased activity of protein:
- CASP3 (PMID 16531423)
- CYP1B1 (PMID 33814510)

Vitamin A affects the expression of mRNA:
- CDH1, MCL1 (PMID 17034753)

Vitamin A results in increased activity of protein:
- CASP3 (PMID 17618090)

Vitamin A results in increased phosphorylation of protein:
- CREB1 (PMID 16280361)

Vitamin A results in decreased secretion of protein:
- FN1 (PMID 17225872)

Vitamin A affects the localization of protein:
- ITGB1 (PMID 17241391)

Interactions in context:
- AKR1B1 protein results in decreased susceptibility to Vitamin A (PMID 19014918)
- AKR1B1 protein results in decreased susceptibility to Vitamin A metabolite (PMID 19014918)
- AKR1B10 protein results in decreased susceptibility to Vitamin A (PMID 19014918)
- AKR1B10 protein results in decreased susceptibility to Vitamin A metabolite (PMID 19014918)
- alpha-Tocopherol inhibits the reaction [Vitamin A results in increased activity of CASP3 protein] (PMID 17618090)
- CRABP2 protein promotes the reaction [Vitamin A results in increased expression of TOB1 mRNA] (PMID 17234770)
- benzyloxycarbonylleucyl-leucyl-leucine aldehyde inhibits the reaction [Vitamin A results in decreased expression of CTNNB1 protein] (PMID 17219422)
- MG 262 inhibits the reaction [Vitamin A results in decreased expression of CTNNB1 protein] (PMID 17219422)
- Vitamin A results in increased ubiquitination of and results in increased degradation of CTNNB1 protein (PMID 17219422)
- CYP1B1 protein results in increased oxidation of Vitamin A (PMID 15258110)
- [Vitamin A co-treated with RARA protein co-treated with RXRA protein] results in increased expression of CYP26A1 mRNA (PMID 17244623)
- DGAT1 protein results in increased metabolism of [Palmitoyl Coenzyme A co-treated with Vitamin A] (PMID 16214399)
- DHRS9 protein results in increased metabolism of Vitamin A (PMID 11304534)
- Vitamin A inhibits the reaction [Paclitaxel results in increased expression of ESR1 mRNA] (PMID 19340624)
- [Vitamin A co-treated with Ascorbic Acid co-treated with Vitamin E] results in increased expression of GPX1 protein (PMID 17179735)
- Vitamin A inhibits the reaction [GSTP1 protein results in increased metabolism of 1-chloro-2,4-dinitrobenzene-glutathione conjugate] (PMID 23769903)
- [STRA6 protein co-treated with LRAT protein] results in increased uptake of Vitamin A (PMID 18316031)
- MBL2 gene polymorphism affects the susceptibility to [Vitamin A co-treated with beta Carotene] (PMID 16960176)
- Vitamin A inhibits the reaction [nitrofen results in decreased expression of NKX2-1 mRNA] (PMID 16490937)
- RBP1 protein results in increased uptake of Vitamin A (PMID 16150442)
- Fenretinide analog inhibits the reaction [Vitamin A promotes the reaction [RBP4 protein binds to TTR protein]] (PMID 21591606)
- Vitamin A promotes the reaction [RBP4 protein binds to TTR protein] (PMID 21591606)
- Vitamin A results in decreased expression of and results in decreased secretion of RBP4 protein (PMID 22542753)
- RDH12 protein results in increased chemical synthesis of Vitamin A (PMID 16269441)
- RPE65 protein results in increased chemical synthesis of Vitamin A (PMID 16150724)
- RPE65 protein results in increased metabolism of Vitamin A (PMID 16828753)
- SDR16C5 protein results in increased metabolism of Vitamin A (PMID 27793605)
- SDR16C5 protein results in increased oxidation of Vitamin A (PMID 18926804)
- Vitamin A inhibits the reaction [nitrofen results in decreased expression of SFTPB mRNA] (PMID 16490937)
- Vitamin A promotes the reaction [Corticosterone results in increased expression of SLC1A2 protein] (PMID 17138558)
- STRA6 protein results in increased transport of Vitamin A (PMID 18316031)

Effects on cell and tissue processes:
- [Vitamin A results in increased expression of IL2 mRNA] which results in decreased apoptotic process, in T-Lymphocytes (PMID 15506942)
- Vitamin A results in decreased calcium-dependent phospholipase A2 activity, in Synovial Fluid (PMID 3218613)
- Vitamin A results in decreased cell cycle, in B-Lymphocytes (PMID 15506942)
- Vitamin A results in decreased cell cycle, in Colon, Cell Line, Tumor (PMID 16267017)
- [anhydrovitamin A co-treated with Vitamin A deficiency] results in increased cell death, in Jurkat Cells (PMID 18676402)
- Vitamin A deficiency results in increased cell death, in Jurkat Cells (PMID 18676402)
- Vitamin A inhibits the reaction [anhydrovitamin A results in increased cell death], in Jurkat Cells (PMID 18676402)
- Vitamin A inhibits the reaction [[[anhydrovitamin A results in increased positive regulation of reactive oxygen species biosynthetic process] which results in increased abundance of Reactive Oxygen Species] which results in increased cell death], in Precursor Cells, B-Lymphoid, Cell Line (PMID 10463596)
- Vitamin A results in decreased cell population proliferation, in B-Lymphocytes (PMID 15506942)
- Vitamin A results in decreased cell population proliferation, in Colon, Cell Line, Tumor (PMID 16267017)
- Vitamin A results in decreased cell population proliferation, in Maxillary Sinus, Cell Line, Tumor (PMID 10337531)
- Vitamin A results in increased cell population proliferation, in Lung, Cell Line, Tumor (PMID 16206275)
- [Vitamin A results in increased expression of IL2 mRNA] which results in increased cell population proliferation, in T-Lymphocytes (PMID 15506942)
- Vitamin A results in decreased L-cystine transport, in Induced Pluripotent Stem Cells, Cells, Cultured (PMID 28746836)
- [Vitamin A results in decreased L-cystine transport] which results in decreased import of Cystine, in Induced Pluripotent Stem Cells, Cells, Cultured (PMID 28746836)
- [[Vitamin A results in decreased L-cystine transport] which results in decreased import of Cystine] which results in increased abundance of Cystine, in Induced Pluripotent Stem Cells, Extracellular Fluid (PMID 28746836)
- [Vitamin A co-treated with Palmitic Acid] results in increased lipid droplet organization, in Hepatic Stellate Cells, Cell Line (PMID 26860701)
- [Methoxsalen co-treated with Vitamin A] results in increased membrane lipid catabolic process (PMID 2368496)
- [[Methoxsalen co-treated with Vitamin A] results in increased membrane lipid catabolic process] which results in decreased mitotic cell cycle (PMID 2368496)
- [Vitamin A deficiency co-treated with anhydrovitamin A] results in decreased regulation of mitochondrial membrane potential, in Jurkat Cells (PMID 18676402)
- Carbonyl Cyanide m-Chlorophenyl Hydrazone inhibits the reaction [Vitamin A deficiency results in increased response to oxidative stress], in Jurkat Cells (PMID 18676402)
- myxothiazol inhibits the reaction [Vitamin A deficiency results in increased response to oxidative stress], in Jurkat Cells (PMID 18676402)
- Oxygen deficiency inhibits the reaction [Vitamin A deficiency results in increased response to oxidative stress], in Jurkat Cells (PMID 18676402)
- Vitamin A deficiency results in increased response to oxidative stress, in Jurkat Cells (PMID 18676402)
- Vitamin A inhibits the reaction [anhydrovitamin A results in increased response to oxidative stress], in Jurkat Cells (PMID 18676402)
- Vitamin A affects triglyceride metabolic process, in Serum (PMID 22421054)
- Ascorbic Acid inhibits the reaction [[Hydrogen Peroxide affects vitamin A metabolic process] which results in decreased abundance of Vitamin A], in Fibroblasts, Cells, Cultured (PMID 28285367)
- [Hydrogen Peroxide affects vitamin A metabolic process] which results in decreased abundance of Vitamin A, in Fibroblasts, Cells, Cultured (PMID 28285367)
